MNXR153068: reaction in the MetaNetX namespace

Reaction: UDP + Galactosylgloboside = Globoside + UDP-D-galactose
Not balanced or not checked.
Compounds:
- UDP (MNXM1102130; keggG:G10619)
- Galactosylgloboside (MNXM736132; keggG:G00097)
- Globoside (MNXM736490; keggG:G00094)
- UDP-D-galactose (MNXM741191; keggG:G10609)
EC numbers: 2.4.1.-

The same reaction in each source database:
- KEGG R05964: UDP-D-galactose + Globoside <=> UDP + Galactosylgloboside
